Relations of Homo sapiens FLVCR1 in Comparative Toxicogenomics Database, through Pathway Commons
This database curates links between chemicals and genes. Its gene-to-gene pairs are inferred by rule, often only because both genes are linked to the same chemical, so the cited papers may not show a direct effect.

FLVCR1 has its state changed by ABCB1 [PMID 25728017, 28903495]; ALAD [PMID 16341691, 19515364, 20510440, 28903495, 30025905, 30081045]; ALDH2 [PMID 28212632, 28903495]; BACH1 [PMID 28903495, 36096218]; GCLM [PMID 25728017, 28903495]; GSTT1 [PMID 25728017, 28903495]; HECTD4 [PMID 28212632, 28903495]; MT2A [PMID 22005883, 28903495]; MYL2 [PMID 28212632, 28903495]; SLC11A2 [PMID 25483413, 28903495]; SLC4A7 [PMID 17687451, 28903495]; STIM1 [PMID 24953315, 28903495]; TRPC1 [PMID 24953315, 28903495]; VDR [PMID 19515364, 20692022, 23433214, 28903495].
FLVCR1 is affected by FR900359 [PMID 37730182]; Lactic Acid [PMID 30851411]; aflatoxin B1 [PMID 27153756]; aflatoxin M1 [PMID 30928695]; alpha phellandrene [PMID 25075043]; atrazine [PMID 22378314]; benzo[a]pyrene diol epoxide I [PMID 19150397, 20018196, 26238291]; caffeine [PMID 35688186]; copper(II) sulfate [PMID 19549813]; cyclosporin A [PMID 25562108]; doxorubicin [PMID 29803840]; ethylbenzene [PMID 26018793]; lead(0) [PMID 28903495]; menadione [PMID 20044591]; sunitinib [PMID 31533062]; toluene [PMID 26018793]; valproic acid [PMID 29154799]; xylene [PMID 26018793].